A KEGG ortholog group

The ortholog described above: competence protein CoiA
KEGG ortholog K06198
Symbol: coiA

Genes in model organisms:
Bacillus subtilis subsp. subtilis 168: coiA
